Fyb1 (MGI:MGI:1346327)
GO-CAM causal activity model. Organism: Mus musculus.

Annotated activities:
- Fyb1 acts causally upstream of or within not mast cell activation [mutant phenotype: PMID 15153494]
- Fyb1 acts causally upstream of or within protein localization to plasma membrane [mutant phenotype: PMID 17403904]
- Fyb1 has protein binding; input Skap1 [physical interaction: PMID 17403904]
Other statements:
- Fyb1 (located in plasma membrane) [direct assay: PMID 17403904]